Ortholog: cryptochrome
KEGG ortholog K25656
Symbol: cry, CRYD

[Functional classification]
- KEGG Orthology (KO) > Not Included in Pathway or Brite > Unclassified: genetic information processing > Others

[Genes in model organisms]
- Arabidopsis thaliana (thale cress): CRY3
- Danio rerio (zebrafish): cry-dash
- Oryza sativa japonica (Japanese rice): CRYD
- Synechocystis sp. PCC 6803: phr

[Cross-references]
- COG: COG0415

[References]
- Hitomi K et al. Bacterial cryptochrome and photolyase: characterization of two photolyase-like genes of Synechocystis sp. PCC6803. Nucleic Acids Res 28:2353-62 (2000) PMID:10871367
- Daiyasu H et al. Identification of cryptochrome DASH from vertebrates. Genes Cells 9:479-95 (2004) PMID:15147276
- Selby CP and Sancar A. A cryptochrome/photolyase class of enzymes with single-stranded DNA-specific photolyase activity. Proc Natl Acad Sci U S A 103:17696-700 (2006) PMID:17062752
